Mitochondrial ATP production, decreased leads to Decrease, Leaf cell mitosis
Key event relationship 1670, AOP-Wiki
Upstream event: Mitochondrial ATP production, decreased
Downstream event: Decrease, Leaf cell mitosis

Part of:
- Reduction in photophosphorylation leading to growth inhibition in aquatic plants (AOP 245)